Pathway: adenosylcobalamin biosynthesis
Organism: Caulobacter sp. (strain K31)

Class: Cofactor biosynthesis

Member: Cobyric acid synthase, gene cobQ (Caul_2617), UniProt B0SXF9
  Function: Catalyzes amidations at positions B, D, E, and G on adenosylcobyrinic A,C-diamide. NH(2) groups are provided by glutamine, and one molecule of ATP is hydrogenolyzed for each amidation.
  Evidence for the pathway: by sequence model
